Relations of Homo sapiens GLYAT in PathBank, through Pathway Commons
These relations were computed from reaction records, so a cited paper may support only one of the underlying steps.

GLYAT catalyses a step that precedes the step catalysed by ACAA2 [PMID 657530, 3707752, 7649996, 7775433, 7923814, 9469587 and 14 more]; ACADSB [PMID 3707752, 11013134]; ACAT1 [PMID 657530, 676035, 931988, 3705620, 3707752, 3709573 and 6 more]; ACAT2 [PMID 15733928]; ACSS1 [PMID 657530, 931988, 3705620, 3707752, 4326157, 7802672 and 6 more]; ACSS2 [PMID 10843999]; ACSS3 [PMID 931988, 3705620, 7802672, 16788062, 17762044]; ALDH6A1 [PMID 657530, 931988, 1527093, 3705620, 3707752, 6418146 and 5 more]; BCKDHA [PMID 657530, 931988, 1429740, 2188967, 2365818, 2914958 and 12 more]; BCKDHB [PMID 657530, 931988, 1429740, 2188967, 2365818, 2699399 and 14 more]; DBT [PMID 657530, 931988, 1429740, 2188967, 2365818, 2914958 and 12 more]; DHTKD1 [PMID 931988, 2188967, 3705620, 7802672, 9727038, 11752427 and 2 more]; DLAT [PMID 931988, 3174635, 3705620, 7802672, 9045657, 16049940]; DLD [PMID 657530, 931988, 1429740, 1542694, 2188967, 2365818 and 24 more]; DLST [PMID 657530, 931988, 1542694, 2188967, 3705620, 3707752 and 10 more]; HADHA [PMID 931988, 1550553, 3705620, 7802672]; HADHB [PMID 657530, 931988, 1550553, 3705620, 3707752, 7639525 and 18 more]; PDHA1 [PMID 657530, 931988, 3174635, 3705620, 3707752, 7802672 and 7 more]; PDHB [PMID 657530, 931988, 3174635, 3705620, 3707752, 7802672 and 7 more]; SUCLG1 [PMID 657530, 3707752, 9765291, 10079066, 10903396, 11406611 and 1 more]; SUCLG2 [PMID 657530, 3707752, 9765291, 10079066, 10903396, 11406611 and 1 more].